Kinetic measurements of one enzymatic reaction
Escherichia coli: amidophosphoribosyltransferase (EC 2.4.2.14).
  forward direction; rate law Michaelis-Menten; recombinant; pH 8.5, 37 °C; Km(NH3) 0.00734 ± 0.00395 M, concentration(unknown compound) 0.0025 mg/ml, concentration(5-Phospho-alpha-D-ribose 1-diphosphate) 0.006 M, Vmax 0.0008717 ± 9.334e-05 katal g^-1, concentration(NH3) 0 to 0.15 M
Escherichia coli: amidophosphoribosyltransferase (EC 2.4.2.14), purF (P0AG16). Source: Dual role for the glutamine phosphoribosylpyrophosphate amidotransferase ammonia channel. Interdomain signaling and intermediate channeling (PMID 10713115).
  forward direction; rate law Michaelis-Menten; recombinant; pH 7, 37 °C; concentration(NH3) 0 to 0.04 M, Km(NH3) 0.0101 ± 0.0017 M, Vmax 0.002533 ± 0.0001033 mol s^-1 g^-1
  forward direction
Escherichia coli: amidophosphoribosyltransferase (EC 2.4.2.14), purF (P0AG16). Source: Glutamine phosphoribosylpyrophosphate amidotransferase from Escherichia coli. Purification and properties (PMID 372191).
  forward direction; cofactor Mg2+; pH 8.5, 37 °C; concentration(5-Phospho-alpha-D-ribose 1-diphosphate) 0.01 M, Km(NH3) 0.0088 M, concentration(Mg2+) 0.01 M
Glycine max: amidophosphoribosyltransferase (EC 2.4.2.14), PUR1 (P52418). Source: 5-Phosphoribosylpyrophosphate amidotransferase from soybean root nodules: kinetic and regulatory properties (PMID 6538402).
  forward direction; tissue nodule; cofactor Mg2+; pH 8, 25 °C; Km(NH3) 0.016 M

Reaction: H2O + NH3 + 5-Phospho-alpha-D-ribose 1-diphosphate <-> Diphosphate + 5-Phospho-beta-D-ribosylamine (SABIO-RK)